One subsystem of OptFlux repository model iFap484, a genome-scale metabolic model of Faecalibacterium prausnitzii: 1 reaction.

Boundary reactions, boundary, closed by default: Xanthine_C5H4N4O2.

Subsystem: xanthine/Exchange